superpathway of fatty acid biosynthesis, saturated and unsaturated

Organism: Saccharomyces cerevisiae S288C
Source: YeastPathways SGD 22.5

Identifier: PWY3O-5962
Sub-pathways: fatty acid biosynthesis, initial steps; stearate biosynthesis III (fungi); oleate biosynthesis; palmitoleate biosynthesis; fatty acid elongation

Summary:
Fatty acids are essential to all organisms except for archaea; they are major constituents of cellular membranes, and are used for energy storage and for posttranslational protein modifications. Most organisms are capable of synthesizing long chain (C12:0-C16:0) saturated fatty acids de novo. Although the initiation and termination reactions may vary, the cyclic series of chain-lengthening reactions are essentially the same across all organisms. The fatty acid chain, which starts as a 2-carbon chain from acetyl-CoA, is extended two carbons at a time by the addition of an acetyl group from malonyl-CoA. When the final length of the fatty acid is achieved, fatty acid synthesis is terminated. Each cycle of chain elongation involves 5 reactions with the following enzymatic activities: malonyl transferase (EC: 2.3.1.39), ketoacyl synthase (EC: 2.3.1.41), ketoacyl reductase (EC: 1.1.1.100), 3-hydroxyacyl dehydratase (EC: 4.2.1.58, 4.2.1.59, and 4.2.1.61), and enoyl-acyl reductase (EC: 1.3.1.10). In yeast, fatty acid biosynthesis is terminated with the release of fatty acyl-CoAs from fatty acid synthase (FAS), the enzyme complex that carries out de novo fatty acid biosynthesis. Palmitoyl- (C16) and stearoyl-CoA (C18) are the main products in yeast, while myristoyl-CoA (C14) is only produced in small amounts. To synthesize palmitoyl-CoA (C16) one acetyl-CoA and 7 malonyl-CoA molecules are required. The elongation substrate, malonyl-CoA is synthesized from the carboxylation of acetyl-CoA (EC 6.4.1.2) by the biotin-containing enzyme, acetyl-CoA carboxylase (Acc1p) [PMID 1350093]). Acetyl-CoA carboxylase is activated by the biotin:apoprotein ligase (Bpl1p) [PMID 7649444]). 

There are two types of FAS systems based on the organization of the catalytic sites. Fungi, animals, and some bacteria have type I FASs, which are large multi-functional proteins that contain all of the requisite catalytic active sites for fatty acid biosynthesis within domains on a single polypeptide (alpha) or on two polypeptides (alpha and beta). Fungal FASs are alpha6beta6 heterododecamers, animal FASs are alpha2 homodimers, and some type I bacterial FASs are alpha6 [PMID 17448991]. Bacteria, plants and mitochondria, on the other hand, have type II FAS systems, which are comprised of independent proteins, whereby each protein catalyzes a single step in the cyclic series of reactions [PMID 15952903].

The yeast FAS complex catalyzes a total of 8 reactions. The alpha subunit(Fas2p) catalyzes 3 reactions, ketoacyl synthase (EC: 2.3.1.41),ketoacyl reductase (EC: 1.1.1.100) and self pantetheinylation and the yeast beta subunit (Fas1p) catalyzes 5 reactions, acetyltransferase (EC 2.3.1.38), malonyl transferase (EC: 2.3.1.39),3-hydroxyacyl dehydratase (EC: 4.2.1.58, 4.2.1.59, and 4.2.1.61),enoyl-acyl reductase (EC: 1.3.1.10), and palmitoyl transferase (EC:2.3.1.-) [PMID 365179, 1100391, 10785388, 3528750, 374077].

FASs are regulated at the transcriptional and translational level as well as posttranslationally. In yeast, FAS is a housekeeping enzyme that is expressed constitutively at a low level, but its expression is also activated by the general yeast transcription factors Rap1, Abf1 and Reb1 [PMID 7925441] and theinositol/choline-responsive transcription factor heterodimer, Ino2p-Ino4p [PMID 1461729, 7862526]. The coordinate expression of the two subunits also appears to be regulated by Fas1p controlling the expression of FAS2 [PMID 11713312]. The FAS subunits are further regulated by proteolytic degradation of excess subunits. While the intact FAS multimeric complex (alpha6beta6 ) is stable, its individual subunits are rapidly degraded [PMID 1735446, 8262967].

Reaction steps:
[fatty acid biosynthesis, initial steps]
1. acetyl-CoA + ATP + hydrogencarbonate => H+ + malonyl-CoA + phosphate + ADP (EC 6.4.1.2; ACETYL-COA-CARBOXYLTRANSFER-RXN)
   enzyme: acetyl-CoA carboxylase, encoded by ACC1 (YNR016C); evidence: experimental, PMID 4628222, 8098706
   enzyme: acetyl-coenzyme A carboxylase, mitochondrial, encoded by HFA1 (YMR207C); evidence: experimental, PMID 14761959, 790615
2. a soluble [acyl-carrier protein] + malonyl-CoA => a malonyl-[acp] + coenzyme A (EC 2.3.1.39; MALONYL-COA-ACP-TRANSACYL-RXN)
   enzyme: malonyl CoA-acyl carrier protein transacylase, mitochondrial, encoded by MCT1 (YOR221C); evidence: experimental, PMID 9388293
3. acetyl-CoA + a soluble [acyl-carrier protein] => coenzyme A + an acetyl-[acp] (EC 2.3.1.38; ACP-S-ACETYLTRANSFER-RXN)
   no enzyme is linked to this step in the database
4. an acetyl-[acp] + a malonyl-[acp] + H+ => an acetoacetyl-[acp] + a soluble [acyl-carrier protein] + CO2 (EC 2.3.1.41, 2.3.1.179; 3-OXOACYL-ACP-SYNTH-BASE-RXN)
   enzyme: acetoacetyl-[acyl-carrier-protein] synthase, encoded by CEM1 (YER061C); evidence: experimental, PMID 8412701, 7988550
   follows step 2
5. an acetoacetyl-[acp] + NADPH + H+ => a (3R)-3-hydroxybutanoyl-[acp] + NADP+ (EC 1.1.1.100; RXN-9514)
   enzyme: 3-oxoacyl-[acyl-carrier-protein] reductase, encoded by OAR1 (YKL055C); evidence: experimental, PMID 14562095
6. a (3R)-3-hydroxybutanoyl-[acp] => H2O + a (2E)-but-2-enoyl-[acp] (EC 4.2.1.59; 4.2.1.58-RXN)
   no enzyme is linked to this step in the database
7. a butanoyl-[acp] + NADP+ => a (2E)-but-2-enoyl-[acp] + NADPH + H+ (EC 1.3.1.104, 1.3.1.10, 1.3.1.39; RXN-9515)
   enzyme: enoyl-[acyl-carrier-protein] reductase, mitochondrial, encoded by ETR1 (YBR026C); evidence: experimental, PMID 11509667, 12614607
[fatty acid elongation]
8. a 2,3,4-saturated fatty acyl-[acp] + a malonyl-[acp] + H+ => a soluble [acyl-carrier protein] + a 3-oxoacyl-[acyl-carrier protein] + CO2 (EC 2.3.1.179, 2.3.1.41, 2.3.1.85, 2.3.1.86; 3-OXOACYL-ACP-SYNTH-RXN)
   no enzyme is linked to this step in the database
9. a 3-oxoacyl-[acyl-carrier protein] + NADPH + H+ => a (3R)-3-hydroxyacyl-[acyl-carrier protein] + NADP+ (EC 2.3.1.86, 2.3.1.85, 1.1.1.100; 3-OXOACYL-ACP-REDUCT-RXN)
   no enzyme is linked to this step in the database
10. a (3R)-3-hydroxyacyl-[acyl-carrier protein] => a trans-2-enoyl-[acyl-carrier protein] + H2O (EC 4.2.1.59; 3-HYDROXYDECANOYL-ACP-DEHYDR-RXN)
   enzyme: (3R)-3-hydroxyacyl-[acyl-carrier-protein] dehydratase, encoded by HTD2 (YHR067W); evidence: experimental, PMID 15387819
11. NADPH + a trans-2-enoyl-[acyl-carrier protein] + H+ => a 2,3,4-saturated fatty acyl-[acp] + NADP+ (EC 1.3.1.10, 1.3.1.104, 1.3.1.39; ENOYL-ACP-REDUCT-NADPH-RXN)
   enzyme: enoyl-[acyl-carrier-protein] reductase, encoded by ETR1 (YBR026C); evidence: experimental, PMID 11509667
12. a palmitoyl-[acp] + coenzyme A => palmitoyl-CoA + a soluble [acyl-carrier protein] (EC 2.3.1; RXN3O-9780)
   no enzyme is linked to this step in the database
13. palmitoyl-CoA + H2O => H+ + palmitate + coenzyme A (EC 3.1.2.2; PALMITOYL-COA-HYDROLASE-RXN)
   no enzyme is linked to this step in the database
[palmitoleate biosynthesis]
14. palmitoyl-CoA + 2 ferrocytochrome b5 + oxygen + 2 H+ => palmitoleoyl-CoA + 2 ferricytochrome b5 + 2 H2O (EC 1.14.19.1; RXN-10664)
   enzyme: palmitoyl-CoA 9-desaturase, encoded by OLE1 (YGL055W); evidence: experimental, PMID 2674136
15. palmitoleoyl-CoA + H2O => H+ + palmitoleate + coenzyme A (EC 3.1.2.20; RXN-10662)
   no enzyme is linked to this step in the database
[stearate biosynthesis III (fungi)]
16. a palmitoyl-[acp domain within a fatty acid synthase] + malonyl-CoA + H+ => a 3-oxooctadecanoyl-[acp domain within a fatty acid synthase] + CO2 + coenzyme A (EC 2.3.1.86; RXN3O-1803)
   no enzyme is linked to this step in the database
17. a 3-oxooctadecanoyl-[acp] + NADPH + H+ => a (3R)-3-hydroxyoctadecanoyl-[acp] + NADP+ (EC 2.3.1.86, 1.1.1.100; RXN-9633)
   no enzyme is linked to this step in the database
18. a (3R)-3-hydroxyoctadecanoyl-[acp] => a (2E)-octadec-2-enoyl-[acp] + H2O (EC 4.2.1.59; RXN-9634)
   no enzyme is linked to this step in the database
19. a (2E)-octadec-2-enoyl-[acp domain within a fatty acid synthase] + NADPH + H+ => a stearoyl-[acp domain within a fatty acid synthase] + NADP+ (EC 2.3.1.86; RXN3O-5293)
   no enzyme is linked to this step in the database
20. a stearoyl-[acp domain within a fatty acid synthase] + coenzyme A => stearoyl-CoA + an [acyl carrier protein] domain within a fatty acid synthase (EC 2.3.1.86; RXN3O-5304)
   no enzyme is linked to this step in the database
21. stearoyl-CoA + H2O => H+ + stearate + coenzyme A (EC 3.1.2.2; RXN-9624)
   no enzyme is linked to this step in the database
[oleate biosynthesis]
22. 2 ferrocytochrome b5 + stearoyl-CoA + oxygen + 2 H+ => 2 ferricytochrome b5 + oleoyl-CoA + 2 H2O (EC 1.14.19.1; 1.14.19.1-RXN)
   enzyme: stearoyl-CoA 9-desaturase, encoded by OLE1 (YGL055W); evidence: experimental, PMID 2674136
23. oleoyl-CoA + H2O => H+ + oleate + coenzyme A (EC 3.1.2.2; RXN-9666)
   no enzyme is linked to this step in the database

Genes (11): ACC1, HFA1, MCT1, CEM1, OAR1, ETR1, HTD2, OLE1, TES1, FAS2, FAS1
